MNXR200949: reaction in the MetaNetX namespace

Reaction: a 5'-end phospho-adenosine-phospho-ribonucleoside in mRNA (MNXM1091151) + FMN (MNXM1364148) = a 5'-end FAD-phospho-ribonucleoside in mRNA (MNXM1563228) + H2O (WATER)
Not balanced or not checked.
Compounds:
- a 5'-end phospho-adenosine-phospho-ribonucleoside in mRNA (MNXM1091151; rheaG:15719)
- FMN (MNXM1364148; chebi:58210), C17H18N4O9P, charge -3, SMILES CC1=C(C)C=C2C(=C1)N=C1C(=O)[N-]C(=O)N=C1N2C[C@H](O)[C@H](O)[C@H](O)COP(=O)([O-])[O-]
- a 5'-end FAD-phospho-ribonucleoside in mRNA (MNXM1563228; rheaG:17275)
- H2O (WATER; mnx:WATER), H2O, charge 0, SMILES [H]O[H]

The same reaction in each source database:
- Rhea 67588: a 5'-end FAD-phospho-ribonucleoside in mRNA + H2O = a 5'-end phospho-adenosine-phospho-ribonucleoside in mRNA + FMN + 2 H(+)
